Pathway figure: Visual overview of the c-MET/HGF signaling pathway with different biological effects and also of representative imaging agents targeting to either extracellular or intracellular domains of c-MET receptor
Paper: Analysis of progress and challenges for various patterns of c-MET-targeted molecular imaging: a systematic review. Zhaoguo Han, et al. EJNMMI Res. 2017;7:41. PMC5422222, F1

Caption: A visual overview of the c-MET/HGF signaling pathway with different biological effects and also of representative imaging agents targeting to either extracellular or intracellular domains of c-MET receptor
